Enolase
Type: protein family
Organism: Homo sapiens
Identifier: SIGNOR-PF74
Members: ENO1, ENO2, ENO3

Curated causal relations that act on it:
- SRC (Proto-oncogene tyrosine-protein kinase Src) up-regulates Enolase (protein family) by phosphorylation.
  Evidence (PMID 24841372; Homo sapiens; inferred from family member): The present finding suggested that the tyrosine residue at position 44 in chicken alpha-enolase is the phosphorylation site by the tyrosine kinase. Our data suggest that eno1 was upregulated by caga protein through activating the src and mek/erk signal pathways
- MYC (Myc proto-oncogene protein) up-regulates the quantity of Enolase (protein family) by transcriptional regulation.
  Evidence (PMID 10823814; Rattus norvegicus; inferred from family member): C-Myc directly transactivates genes encoding GLUT1, phosphofructokinase, and enolase and increases glucose uptake in Rat1 fibroblasts. Nuclear run-on studies confirmed that the GLUT1 transcriptional rate is elevated by c-Myc. Our findings suggest that overexpression of the c-Myc oncoprotein deregulates glycolysis through the activation of several components of the glucose metabolic pathway.
- MYOD1/SWI/SNF complex (complex: MYOD1, PBX1, SWI/SNF complex) increases the expression of Enolase (protein family) by transcriptional regulation (indirect).
  Evidence (PMID 15870273; Homo sapiens, muscle; inferred from family member): Swi/snf enzymes are necessary for myod to activate muscle gene transcription / myod increased the expression of 94 genes and decreased that of 70 genes /these 94 genes (represented by 96 array features) were analyzed for their dependence on a functional brg1-based swi/snf complex. In the presence of dominant-negative brg1, 29 genes did not achieve full activation by myod, as determined by statistical criteria (q 0.05) and a twofold or more decrease in expression level (table 1; see also table s1 in the supplemental material)